N-glycan metabolism in Homo sapiens
Subsystem of Recon3D, a genome-scale metabolic model of Homo sapiens, version 3.01. It holds 16 reactions and 17 genes.

reaction | equation | compartment | EC | gene rule | PMID
HMR_1532: (2E, 6E)-Farnesyl Diphosphate Synthase | Diphosphate + Trans,Trans,Cis-Geranylgeranyl Diphosphate <=> Farnesyl Diphosphate + Dimethylallyl Diphosphate | cytosol | 2.5.1.10 | GGPS1 or FDPS | 9741684, 9054372
HMR_7255: HMR 7255 | 20 Proton + Dehydrodolichol Diphosphate, Human Liver Homolog => Dolichol Diphosphate, Human Liver Homolog | cytosol | - | - | -
HMR_7256: Dolichyl-Diphosphate Phosphohydrolase | Water + 0.1 Dolichol Diphosphate, Human Liver Homolog => Proton + Orthophosphate + 0.1 Dolichyl Phosphate | cytosol | 3.6.1.43 | DOLPP1 | -
HMR_7271: GDPmannose:Dolichyl-Phosphate O-Beta-D-Mannosyltransferase | Guanosine-Diphosphate-Alpha-D-Mannose + Dolichyl Phosphate => Guanosine-5'-Diphosphate + Dolichyl Phosphate D-Mannose, Human Liver Homolog | cytosol | 2.4.1.83 | DPM1 or DPM2 or DPM3 | -
HMR_7265 | Uridine-5'-Diphosphate-N-Acetyl-Alpha-D-Glucosamine + N-Acetyl-D-Glucosaminyldiphosphodolichol, Human Liver Homolog => Uridine Diphosphate + N,N-Diacetylchitobiosyldiphosphodolichol, Human Liver Homolog | cytosol | 2.4.1.141 | ALG13 or ALG14 | -
HMR_7268: GDP-Man:Man2GlcNac2-Pp-Dolichol Alpha-1, 6-Mannosyltransferase | Guanosine-Diphosphate-Alpha-D-Mannose + Alpha-D-Mannosyl-Beta-D-Mannosyl-Diacylchitobiosyldiphosphodolichol, Human Liver Homolog => Guanosine-5'-Diphosphate + (GlcNAc)2 (Man)3 (PP-Dol)1 | cytosol | 2.4.1.257 | ALG2 | -
HMR_7269: GDP-Mannose:Glycolipid 1, 2-Alpha-D-Mannosyltransferase | Guanosine-Diphosphate-Alpha-D-Mannose + (GlcNAc)2 (Man)3 (PP-Dol)1 => Guanosine-5'-Diphosphate + (GlcNAc)2 (Man)4 (PP-Dol)1 | cytosol | 2.4.1.131 | ALG11 | -
HMR_7270: GDP-Mannose:Glycolipid 1, 2-Alpha-D-Mannosyltransferase | Guanosine-Diphosphate-Alpha-D-Mannose + (GlcNAc)2 (Man)4 (PP-Dol)1 => Guanosine-5'-Diphosphate + (Alpha-D-Mannosyl)4-Beta-D-Mannosyl-Diacetylchitobiosyldiphosphodolichol, Human Liver Homolog | cytosol | 2.4.1.131 | ALG11 | -
HMR_7274: Dolichyl-P-Man:Man5GlcNac2-Pp-Dolichol Alpha-1, 3-Mannosyltransferase | Dolichyl Phosphate D-Mannose, Human Liver Homolog + (Alpha-D-Mannosyl)4-Beta-D-Mannosyl-Diacetylchitobiosyldiphosphodolichol, Human Liver Homolog => Dolichyl Phosphate + (GlcNAc)2 (Man)6 (PP-Dol)1 | endoplasmic reticulum | 2.4.1.258 | ALG3 | -
HMR_7275: Dolichyl-P-Man:Man6GlcNac2-Pp-Dolichol Alpha-1, 2-Mannosyltransferase | Dolichyl Phosphate D-Mannose, Human Liver Homolog + (GlcNAc)2 (Man)6 (PP-Dol)1 => Dolichyl Phosphate + (GlcNAc)2 (Man)7 (PP-Dol)1 | endoplasmic reticulum | 2.4.1.259 | ALG9 | -
HMR_7276: Dolichyl-P-Man:Man7GlcNac2-Pp-Dolichol Alpha-1, 6-Mannosyltransferase | Dolichyl Phosphate D-Mannose, Human Liver Homolog + (GlcNAc)2 (Man)7 (PP-Dol)1 => Dolichyl Phosphate + (GlcNAc)2 (Man)8 (PP-Dol)1 | endoplasmic reticulum | 2.4.1.260 | ALG12 | -
HMR_7277: Dolichyl-P-Man:Man8GlcNac2-Pp-Dolichol Alpha-1, 2-Mannosyltransferase | Dolichyl Phosphate D-Mannose, Human Liver Homolog + (GlcNAc)2 (Man)8 (PP-Dol)1 => Dolichyl Phosphate + (GlcNAc)2 (Man)9 (PP-Dol)1 | endoplasmic reticulum | 2.4.1.261 | ALG9 | -
HMR_7279: Dolichyl-P-Glc:Man9GlcNac2-Pp-Dolichol Alpha-1, 3-Glucosyltransferase | Dolichyl Beta-D-Glucosyl Phosphate, Human Liver Homolog + (GlcNAc)2 (Man)9 (PP-Dol)1 => Dolichyl Phosphate + Alpha-D-Glucosyl-(Alpha-D-Mannosyl)8-Beta-D-Mannosyl-Diacetylchitobiosyldiphosphodolichol, Human Liver Homolog | endoplasmic reticulum | 2.4.1.267 | ALG6 | -
HMR_7278: UDPglucose:Dolichyl-Phosphate Beta-D-Glucosyltransferase | 0.1 Dolichyl Phosphate + Uridine-5'-Diphosphate-Glucose => 0.1 Dolichyl Beta-D-Glucosyl Phosphate, Human Liver Homolog + Uridine Diphosphate | endoplasmic reticulum | 2.4.1.117 | ALG5 | -
HMR_7328: HMR 7328 | Uridine-5'-Diphosphate-N-Acetyl-Alpha-D-Glucosamine + ((N-Acetyl-D-Glucosaminyl)5-(Alpha-D-Mannosyl)2-Beta-D-Mannosyl-Diacetylchitobiosyl)-L-Asparagine (Protein) => Proton + Uridine Diphosphate + (GlcNAc)6 (Man)3 (Asn)1 | Golgi apparatus | 2.4.1.155 | MGAT5 | -
HMR_7329: Alpha-1, 6-Mannosyl-Glycoprotein 4-Beta-N-Acetylglucosaminyltransferase | Uridine-5'-Diphosphate-N-Acetyl-Alpha-D-Glucosamine + (GlcNAc)6 (Man)3 (Asn)1 => Proton + Uridine Diphosphate + (GlcNAc)7 (Man)3 (Asn)1 | Golgi apparatus | 2.4.1.201 | MGAT4C | 10570912

Genes: GGPS1, FDPS, DOLPP1, ALG13, ALG14, ALG2, ALG11, DPM1, DPM2, DPM3, ALG3, ALG9, ALG12, ALG5, ALG6, MGAT5, MGAT4C